Reaction: 100 S-adenosyl-L-homocysteine + phosphatidyl-N-methylethanolamine = phosphatidylethanolamine + 100 S-adenosyl-L-methionine
Not balanced or not checked.
Compounds:
- S-adenosyl-L-homocysteine (MNXM1102167; chebi:57856), C14H20N6O5S, charge 0, SMILES NC1=NC=NC2=C1N=CN2[C@@H]1O[C@H](CSCC[C@H]([NH3+])C(=O)[O-])[C@@H](O)[C@H]1O
- phosphatidyl-N-methylethanolamine (MNXM741386; chebi:15958), C8H14NO8P*2, charge 0, SMILES [*]C(=O)OCC(COP(=O)(O)OCCNC)OC([*])=O
- phosphatidylethanolamine (MNXM115; chebi:16038), C7H12NO8P*2, charge 0, SMILES [*]C(=O)OCC(COP(=O)(O)OCCN)OC([*])=O
- S-adenosyl-L-methionine (MNXM1363767; chebi:59789), C15H23N6O5S, charge 1, SMILES C[S+](CC[C@H]([NH3+])C(=O)[O-])C[C@H]1O[C@@H](N2C=NC3=C2N=CN=C3N)[C@H](O)[C@@H]1O

The same reaction in each source database:
- ModelSEED: S-Adenosyl-L-methionine + 0.01 Phosphatidylethanolamine = S-Adenosyl-homocysteine + 0.01 Phosphatidyl-N-methylethanolamine

Names: phosphatidylethanolamine N-methyltransferase, yeast-specific; PETOHM_SC

Source identifiers: ModelSEED rxn09543
MetaNetX MNXR144643
